Organism: Pelagibacter ubique (strain HTCC1062)

Sub-pathway: glycine from L-serine
Step 1 of 1: Serine hydroxymethyltransferase, gene glyA (SAR11_1048), UniProt Q4FLT4, EC 2.1.2.1
  (6R)-5,10-methylene-5,6,7,8-tetrahydrofolate + glycine + H2O = (6S)-5,6,7,8-tetrahydrofolate + L-serine [RHEA:15481]
  Cofactors: pyridoxal 5'-phosphate
  Location: Cytoplasm
  Evidence for the pathway: by sequence model

Pathway: glycine biosynthesis (amino-acid biosynthesis) in Pelagibacter ubique (strain HTCC1062).
